Caption: Model of signal transduction pathway for delayed onset potentiation of the NMDA response by PregS. Diagram illustrates the proposed intracellular pathways that participate in the PregS-stimulated trafficking of functional NMDARs to the cell surface via a non-canonical G protein, phospholipase C (PLC), and Ca2+- and PKC-dependent mechanism. Reprinted with permission from
Paper: Pregnenolone sulfate as a modulator of synaptic plasticity. Conor C. Smith, et al. Psychopharmacology (Berl). ;231(17):3537-3556. PMC4625978, F5
Pathway figure: Signal transduction pathway for delayed onset potentiation of the NMDA response by PregS
